Calcium (cpd29674) in ModelSEED biochemistry

formula Ca, charge 2

BiGG ca2

Formed in:
- H2O [inside] + ATP [inside] + 2 Calcium [inside] <=> ADP [inside] + Phosphate [inside] + H+ [outside] + 2 Calcium [outside] (rxn30305)